plastoquinone-9 + 15-cis-phytoene = 15,9'-di-cis-phytofluene + plastoquinol-9
Rhea reaction RHEA:30191

Left side:
- plastoquinone-9: CHEBI:28377; formula C53H80O2, charge 0; SMILES CC(C)=CCC/C(C)=C/CC/C(C)=C/CC/C(C)=C/CC/C(C)=C/CC/C(C)=C/CC/C(C)=C/CC/C(C)=C/CC/C(C)=C/CC1=CC(=O)C(C)=C(C)C1=O
- 15-cis-phytoene: CHEBI:27787; formula C40H64, charge 0; SMILES CC(C)=CCC/C(C)=C/CC/C(C)=C/CC/C(C)=C/C=C\C=C(/C)CC/C=C(\C)CC/C=C(\C)CCC=C(C)C
Right side:
- 15,9'-di-cis-phytofluene: CHEBI:61990; formula C40H62, charge 0; SMILES CC(C)=CCC/C(C)=C/CC/C(C)=C\C=C\C(C)=C\C=C/C=C(\C)CC/C=C(\C)CC/C=C(\C)CCC=C(C)C
- plastoquinol-9: CHEBI:28026; formula C53H82O2, charge 0; SMILES CC(C)=CCC/C(C)=C/CC/C(C)=C/CC/C(C)=C/CC/C(C)=C/CC/C(C)=C/CC/C(C)=C/CC/C(C)=C/CC/C(C)=C/Cc1cc(O)c(C)c(C)c1O
Reaction SMILES (left to right): CC(C)=CCC/C(C)=C/CC/C(C)=C/CC/C(C)=C/CC/C(C)=C/CC/C(C)=C/CC/C(C)=C/CC/C(C)=C/CC/C(C)=C/CC1=CC(=O)C(C)=C(C)C1=O.CC(C)=CCC/C(C)=C/CC/C(C)=C/CC/C(C)=C/C=C\C=C(/C)CC/C=C(\C)CC/C=C(\C)CCC=C(C)C>>CC(C)=CCC/C(C)=C/CC/C(C)=C\C=C\C(C)=C\C=C/C=C(\C)CC/C=C(\C)CC/C=C(\C)CCC=C(C)C.CC(C)=CCC/C(C)=C/CC/C(C)=C/CC/C(C)=C/CC/C(C)=C/CC/C(C)=C/CC/C(C)=C/CC/C(C)=C/CC/C(C)=C/CC1=CC(O)=C(C)C(C)=C1O
Status: approved, chemically balanced.
Comment: RHEA:30191 part of RHEA:30175

Literature: PMID:15503129
